ubiquitin-protein ligase E3 B
KEGG ortholog K10588
Symbol: UBE3B
EC: 2.3.2.26

Pathways:
  Ubiquitin mediated proteolysis (map04120)

Diseases:
  Kaufman oculocerebrofacial syndrome (H02533)

Functional classification:
  KEGG Orthology (KO) > Brite Hierarchies > Protein families: genetic information processing > Ubiquitin system
  Enzymes > 2. Transferases > 2.3  Acyltransferases > 2.3.2  Aminoacyltransferases > 2.3.2.26  HECT-type E3 ubiquitin transferase
  Ubiquitin system > Ubiquitin ligases (E3) > HECT type E3

Genes in model organisms:
  Homo sapiens (human): UBE3B
  Mus musculus (house mouse): Ube3b
  Drosophila melanogaster (fruit fly): CG5087
  Caenorhabditis elegans (nematode): oxi-1
  Arabidopsis thaliana (thale cress): UPL7
  Rattus norvegicus (rat): Ube3b
  Danio rerio (zebrafish): ube3b
  Oryza sativa japonica (Japanese rice): 4333737

References:
  Gong TW et al. Characterization of the human UBE3B gene: structure, expression, evolution, and alternative splicing. Genomics 82:143-52 (2003) doi:10.1016/S0888-7543(03)00111-3
